ACAD11
Organism: Homo sapiens
Identifier: Q709F0
Protein name: Acyl-CoA dehydrogenase family member 11

Regulation collected from pathway and interaction resources:
AR (Androgen receptor) regulates transcription of ACAD11 [HTRIdb; PMID 20610535]
FOXP3 (Forkhead box protein P3) regulates transcription of ACAD11 [HTRIdb; PMID 20554955]
HIF1A (Hypoxia-inducible factor 1-alpha) regulates transcription of ACAD11 [HTRIdb; PMID 19828020]
Binding partners, no direction known: CD2BP2 [HINT, HuRI, IntAct; PMID 33961781, 35271311, 32296183]

Intercellular roles and location: intracellular